Organism: Bacillus cereus (strain AH820)

Member: 7-cyano-7-deazaguanine synthase, gene queC (BCAH820_1430), UniProt B7JFS4, EC 6.3.4.20
  7-carboxy-7-carbaguanine + NH4(+) + 2 ATP => 7-cyano-7-carbaguanine + 2 AMP + 2 diphosphate + 2 H(+) [RHEA:27982]
  7-carboxy-7-carbaguanine + ATP + H(+) => 7-carboxyadenylyl-7-carbaguanine + diphosphate [RHEA:85175]
  7-carboxyadenylyl-7-carbaguanine + NH4(+) => 7-amido-7-carbaguanine + AMP + 2 H(+) [RHEA:85179]
  7-amido-7-carbaguanine + ATP => 7-iminomethyladenylyl-7-carbaguanine + diphosphate [RHEA:85183]
  7-iminomethyladenylyl-7-carbaguanine => 7-cyano-7-carbaguanine + AMP + H(+) [RHEA:85187]
  Cofactors: Zn(2+)
  Function: Catalyzes the ATP-dependent conversion of 7-carboxy-7-deazaguanine (CDG) to 7-cyano-7-deazaguanine (preQ(0)).
  Evidence for the pathway: by sequence model

Pathway: 7-cyano-7-deazaguanine biosynthesis (purine metabolism) in Bacillus cereus (strain AH820).
